RHEA:67120: N(6),N(6)-dimethyl-L-lysyl(37)-[histone H3] + S-adenosyl-L-methionine = N(6),N(6),N(6)-trimethyl-L-lysyl(37)-[histone H3] + S-adenosyl-L-homocysteine + H(+)

Left side:
- N(6),N(6)-dimethyl-L-lysyl(37)-[histone H3]: GENERIC:17191; reactive part N(6),N(6)-dimethyl-L-lysine residue (CHEBI:61976, position 37)
- S-adenosyl-L-methionine [S-adenosyl-L-methionine zwitterion]: CHEBI:59789; formula C15H23N6O5S, charge 1; SMILES C[S+](CC[C@H]([NH3+])C(=O)[O-])C[C@H]1O[C@@H](n2cnc3c(N)ncnc32)[C@H](O)[C@@H]1O
Right side:
- N(6),N(6),N(6)-trimethyl-L-lysyl(37)-[histone H3]: GENERIC:17192; reactive part N(6),N(6),N(6)-trimethyl-L-lysine residue (CHEBI:61961, position 37)
- S-adenosyl-L-homocysteine [S-adenosyl-L-homocysteine zwitterion]: CHEBI:57856; formula C14H20N6O5S, charge 0; SMILES Nc1ncnc2c1ncn2[C@@H]1O[C@H](CSCC[C@H]([NH3+])C(=O)[O-])[C@@H](O)[C@H]1O
- H(+) [hydron]: CHEBI:15378; formula H, charge 1; SMILES [H+]
Reaction SMILES (left to right): *N[C@@H](CCCC[NH+](C)C)C(*)=O.C[S+](CC[C@H]([NH3+])C(=O)[O-])C[C@H]1O[C@@H](N2C=NC3=C2N=CN=C3N)[C@H](O)[C@@H]1O>>*N[C@@H](CCCC[N+](C)(C)C)C(*)=O.NC1=NC=NC2=C1N=CN2[C@@H]1O[C@H](CSCC[C@H]([NH3+])C(=O)[O-])[C@@H](O)[C@H]1O.[H+]
Status: approved, chemically balanced.
Comment: RHEA:67120 part of RHEA:67108
Specific form of: N(6),N(6)-dimethyl-L-lysyl-[histone] + S-adenosyl-L-methionine = N(6),N(6),N(6)-trimethyl-L-lysyl-[histone] + S-adenosyl-L-homocysteine + H(+) (RHEA:21840)

Enzymes curated in Swiss-Prot (1 proteins, 1 organisms):
- Schizosaccharomyces pombe (strain 972 / ATCC 24843) (Fission yeast): set7, Histone-lysine N-methyltransferase, H3 lysine-37 specific (Q9Y7Q6; physiological direction left-to-right; experimental; PMID:30773398)

Literature: PMID:30773398
